TSC2 (Homo sapiens): relations recorded in Comparative Toxicogenomics Database
This database curates links between chemicals and genes. Its gene-to-gene pairs are inferred by rule, often only because both genes are linked to the same chemical, so the cited papers may not show a direct effect.

TSC2 changes the state of CASP3 [PMID 31676321]; GYS1 [PMID 23292070]; MAP1LC3B [PMID 17881280]; PKM [PMID 32078667]; RPS6 [PMID 20169165, 24304514, 31676321]; RPS6KB1 [PMID 17597835, 23292070, 31676321].
TSC2 controls expression of ATG5 [PMID 31676321]; ATG7 [PMID 31676321]; BECN1 [PMID 31676321]; MAP1LC3B [PMID 31676321]; SQSTM1 [PMID 31676321].
TSC2 has its expression controlled by AHR [PMID 31676321]; AR [PMID 21036700]; NOG [PMID 27188386]; TNF.
TSC2 has its state changed by ABCB1 [PMID 25728017, 28903495]; ALAD [PMID 16341691, 19515364, 20510440, 28903495, 30025905, 30081045]; ALDH2 [PMID 28212632, 28903495]; BACH1 [PMID 28903495, 36096218]; DDIT4 [PMID 12438239, 16636147, 31059759]; GCLM [PMID 25728017, 28903495]; GSTT1 [PMID 25728017, 28903495]; HECTD4 [PMID 28212632, 28903495]; MT2A [PMID 22005883, 28903495]; MYL2 [PMID 28212632, 28903495]; SLC11A2 [PMID 25483413, 28903495]; SLC4A7 [PMID 17687451, 28903495]; STIM1 [PMID 24953315, 28903495]; TRPC1 [PMID 24953315, 28903495]; VDR [PMID 19515364, 20692022, 23433214, 28903495].
TSC2 is affected by 2-(2-amino-3-methoxyphenyl)chromen-4-one [PMID 23958494]; 4-hydroxynon-2-enal [PMID 12419474]; 4-phenylbutyric acid [PMID 14583596]; 5-azacytidine [PMID 18538015, 19250671]; 5-fluorouracil [PMID 16584549]; Alpinetin [PMID 31676321]; Arsenic [PMID 25304211]; CH-223191 [PMID 31676321]; Copper [PMID 30911355]; FR900359 [PMID 37730182]; GSK690693 [PMID 22532600]; Radon [PMID 30008631]; Resveratrol [PMID 23292070]; Rosiglitazone [PMID 17597835]; Selenium [PMID 19244175]; Temsirolimus [PMID 22532600]; Vitamin E [PMID 19244175]; Zinc deficiency [PMID 19071009]; acrolein [PMID 32699268]; acrylamide [PMID 32763439]; aflatoxin B1 [PMID 30157460]; alpha-pinene [PMID 32699268]; antroquinonol [PMID 19723512]; aristolochic acid A [PMID 33212167]; azathioprine [PMID 23958494].
TSC2 is affected by bisphenol A [PMID 21890461, 27539358, 31610501]; cadmium dichloride [PMID 12160620]; caffeine [PMID 35688186]; cannabidiol [PMID 30096889]; chelator [PMID 30911355]; cisplatin [PMID 21191146, 25450742]; coumestrol [PMID 19167446]; curcumin [PMID 18790744]; dicrotophos [PMID 28302478]; dorsomorphin [PMID 27188386]; doxorubicin [PMID 29803840]; hydrogen peroxide [PMID 12419474]; ivermectin [PMID 32959892]; lead(0) [PMID 28903495]; mercury dibromide [PMID 27188386]; methamphetamine [PMID 31059759]; methotrexate [PMID 17400583]; methylmercury chloride [PMID 28001369]; ozone [PMID 32699268, 35430440]; p-chloromercuribenzoic acid [PMID 26272509, 27188386]; paracetamol [PMID 21420995, 22230336, 26690555]; quercetin [PMID 14715546, 35688186]; sirolimus [PMID 31676321]; sodium arsenite [PMID 12760830, 30528433, 33888601]; sunitinib [PMID 22532600].
TSC2 is affected by testosterone [PMID 21036700]; valproic acid [PMID 29154799]; volatile organic compound [PMID 32699268].
TSC2 is in a complex with MAPK1; MAPK3; TSC1 [PMID 14651849, 14681455, 15780592, 15972957, 22795129, 24529379 and 2 more].